Organism: Thermotoga petrophila (strain ATCC BAA-488 / DSM 13995 / JCM 10881 / RKU-1)

Sub-pathway: D-glyceraldehyde 3-phosphate and acetaldehyde from 2-deoxy-alpha-D-ribose 1-phosphate
Step 1 of 2: Phosphopentomutase, gene deoB (Tpet_0758), UniProt A5IKQ4, EC 5.4.2.7
  2-deoxy-alpha-D-ribose 1-phosphate = 2-deoxy-D-ribose 5-phosphate [RHEA:27658]
  alpha-D-ribose 1-phosphate = D-ribose 5-phosphate [RHEA:18793]
  Cofactors: Mn(2+)
  Location: Cytoplasm
  Function: Isomerase that catalyzes the conversion of deoxy-ribose 1-phosphate (dRib-1-P) and ribose 1-phosphate (Rib-1-P) to deoxy-ribose 5-phosphate (dRib-5-P) and ribose 5-phosphate (Rib-5-P), respectively.
  Evidence for the pathway: by sequence model
Step 2 of 2: Deoxyribose-phosphate aldolase, gene deoC (Tpet_1233), UniProt A5IM24, EC 4.1.2.4
  2-deoxy-D-ribose 5-phosphate = D-glyceraldehyde 3-phosphate + acetaldehyde [RHEA:12821]
  Location: Cytoplasm
  Function: Catalyzes a reversible aldol reaction between acetaldehyde and D-glyceraldehyde 3-phosphate to generate 2-deoxy-D-ribose 5-phosphate.
  Evidence for the pathway: by sequence model

Pathway: 2-deoxy-D-ribose 1-phosphate degradation (carbohydrate degradation) in Thermotoga petrophila (strain ATCC BAA-488 / DSM 13995 / JCM 10881 / RKU-1).
